RHEA:62432: tRNA-uridine aminocarboxypropyltransferase

Enzyme classification: EC 2.5.1.25, tRNA-uridine aminocarboxypropyltransferase
Equation: a uridine in tRNA + S-adenosyl-L-methionine = a 3-[(3S)-3-amino-3-carboxypropyl]uridine in tRNA + S-methyl-5'-thioadenosine + H(+)
Left side:
- a uridine in tRNA: GENERIC:13339; reactive part UMP residue (CHEBI:65315)
- S-adenosyl-L-methionine [S-adenosyl-L-methionine zwitterion]: CHEBI:59789; formula C15H23N6O5S, charge 1; SMILES C[S+](CC[C@H]([NH3+])C(=O)[O-])C[C@H]1O[C@@H](n2cnc3c(N)ncnc32)[C@H](O)[C@@H]1O
Right side:
- a 3-[(3S)-3-amino-3-carboxypropyl]uridine in tRNA: GENERIC:16092; reactive part 3-[(3S)-3-amino-3-carboxypropyl]-uridine 5'-phosphate residue (CHEBI:82930)
- S-methyl-5'-thioadenosine [5'-S-methyl-5'-thioadenosine]: CHEBI:17509; formula C11H15N5O3S, charge 0; SMILES CSC[C@H]1O[C@@H](n2cnc3c(N)ncnc32)[C@H](O)[C@@H]1O
- H(+) [hydron]: CHEBI:15378; formula H, charge 1; SMILES [H+]
Reaction SMILES (left to right): *O[C@H]1[C@@H](O)[C@H](N2C=CC(=O)NC2=O)O[C@@H]1COP(*)(=O)[O-].C[S+](CC[C@H]([NH3+])C(=O)[O-])C[C@H]1O[C@@H](N2C=NC3=C2N=CN=C3N)[C@H](O)[C@@H]1O>>*O[C@H]1[C@@H](O)[C@H](N2C=CC(=O)N(CC[C@H]([NH3+])C(=O)[O-])C2=O)O[C@@H]1COP(*)(=O)[O-].CSC[C@H]1O[C@@H](N2C=NC3=C2N=CN=C3N)[C@H](O)[C@@H]1O.[H+]
Status: approved, chemically balanced.
Gene Ontology function: GO:0016432 tRNA-uridine aminocarboxypropyltransferase activity
Cross-references: MetaCyc RXN-21179; KEGG R03019
General form of 1 reaction(s):
- uridine(47) in tRNA(Phe) + S-adenosyl-L-methionine = 3-[(3S)-3-amino-3-carboxypropyl]uridine(47) in tRNA(Phe) + S-methyl-5'-thioadenosine + H(+) (RHEA:12300)

Enzymes curated in Swiss-Prot (13 proteins, 11 organisms):
- Arabidopsis thaliana (Mouse-ear cress): DTWD2A, tRNA-uridine aminocarboxypropyltransferase A (F4IL05; experimental; PMID:33253256)
- Drosophila melanogaster (Fruit fly): Dtwd2, tRNA-uridine aminocarboxypropyltransferase 2 (Q9VI85; experimental; PMID:33253256)
- Escherichia coli (strain K12): tapT, tRNA-uridine aminocarboxypropyltransferase (Q47319; physiological direction left-to-right; experimental; PMID:31804502, PMID:31863583, PMID:4597321)
- Homo sapiens (Human): DTWD1, tRNA-uridine aminocarboxypropyltransferase 1 (Q8N5C7; experimental; PMID:31804502); DTWD2, tRNA-uridine aminocarboxypropyltransferase 2 (Q8NBA8; experimental; PMID:31804502, PMID:39173631)
- Danio rerio (Zebrafish) (Brachydanio rerio): dtwd1, tRNA-uridine aminocarboxypropyltransferase 1 (Q5XJ56; by similarity)
- Macaca fascicularis (Crab-eating macaque) (Cynomolgus monkey): DTWD2, tRNA-uridine aminocarboxypropyltransferase 2 (Q4R7M4; by similarity)
- Mus musculus (Mouse): Dtwd2, tRNA-uridine aminocarboxypropyltransferase 2 (Q9D0U1; by similarity); Dtwd1, tRNA-uridine aminocarboxypropyltransferase 1 (Q9D8U7; by similarity)
- Pongo abelii (Sumatran orangutan) (Pongo pygmaeus abelii): DTWD1, tRNA-uridine aminocarboxypropyltransferase 1 (Q5RCQ0; by similarity)
- Rattus norvegicus (Rat): Dtwd1, tRNA-uridine aminocarboxypropyltransferase 1 (Q6AYF5; by similarity)
- Xenopus laevis (African clawed frog): dtwd1, tRNA-uridine aminocarboxypropyltransferase 1 (Q6DDV1; by similarity)
- Xenopus tropicalis (Western clawed frog) (Silurana tropicalis): dtwd1, tRNA-uridine aminocarboxypropyltransferase 1 (Q28I29; by similarity)

Literature: PMID:31804502, PMID:4597321, PMID:31863583
